capsule polysaccharide biosynthesis locus of Bacteroides fragilis (PUL0502)

Experimentally studied polysaccharide utilization locus (dbCAN-PUL).
Substrate: capsule polysaccharide
Direction: biosynthesis
Organism: Bacteroides fragilis
Genome: CR626927.1, 2212592-2234850
Loci: BF1895-BF1914
Evidence: sequence homology analysis, microscopy
PMID: 20829291
CAZyme families: GT11,GT2,GT2,GT4
Paper: Twenty-eight divergent polysaccharide loci specifying within- and amongst-strain capsule diversity in three strains of Bacteroides fragilis. 20829291, Microbiology (Reading). 2010 Nov;156(Pt 11):3255-3269. doi: 10.1099/mic.0.042978-0. Epub 2010 Sep 9.

Comparison of the complete genome sequence of Bacteroides fragilis 638R, originally isolated in the USA, was made with two previously sequenced strains isolated in the UK (NCTC 9343) and Japan (YCH46). The presence of 10 loci containing genes associated with polysaccharide (PS) biosynthesis, each including a putative Wzx flippase and Wzy polymerase, was confirmed in all three strains, despite a lack of cross-reactivity between NCTC 9343 and 638R surface PS-specific antibodies by immunolabelling and microscopy. Genomic comparisons revealed an exceptional level of PS biosynthesis locus diversity. Of the 10 divergent PS-associated loci apparent in each strain, none is similar between NCTC 9343 and 638R. YCH46 shares one locus with NCTC 9343, confirmed by mAb labelling, and a second different locus with 638R, making a total of 28 divergent PS biosynthesis loci amongst the three strains. The lack of expression of the phase-variable large capsule (LC) in strain 638R, observed in NCTC 9343, is likely to be due to a point mutation that generates a stop codon within a putative initiating glycosyltransferase, necessary for the expression of the LC in NCTC 9343. Other major sequence differences were observed to arise from different numbers and variety of inserted extra-chromosomal elements, in particular prophages. Extensive horizontal gene transfer has occurred within these strains, despite the presence of a significant number of divergent DNA restriction and modification systems that act to prevent acquisition of foreign DNA. The level of amongst-strain diversity in PS biosynthesis loci is unprecedented.

Genes in order:

BF9343_1812 (wcfT), 1-120 (+)
BF9343_1813 (wcfU), 113-832 (+)
BF9343_1814 (aepX), 852-2153 (+)
BF9343_1815 (aepY), 2165-3301 (+)
BF9343_1816 (aepZ), 3298-4398 (+)
BF9343_1817 (wzx), 4418-5911 (+)
BF9343_1818 (wcfV), 5915-7060 (+)
BF9343_1819 (wcfW), 7057-7926 (+): CAZyme, GT11
BF9343_1820 (wcfX), 7934-8986 (+)
BF9343_1821 (wcfY), 8989-10311 (+)
BF9343_1822 (wcfZ), 10595-11617 (+): CAZyme, GT2 + GT2_Glycos_transf_2
BF9343_1823 (wcgQ), 11647-12693 (+): CAZyme, GT2 + GT2_Glycos_transf_2
BF9343_1824 (wzy), 12690-13820 (+)
BF9343_1825 (wcgR), 13792-14907 (+): CAZyme, GT4
BF9343_1826 (wcgS), 14900-15916 (+): transporter, TC 9.B.18.2.1
BF9343_1827 (wcgT), 15904-17034 (+)
BF9343_1828 (wcgU), 17055-17918 (+)
BF9343_1829 (wcgV), 17915-19126 (+)
BF9343_1830 (wcgW), 19149-20156 (+)
BF9343_1831 (wcgX), 20160-21095 (+)